Organism: Homo sapiens
Source: HTRIdb
Content: experimentally verified transcription factor binding to human genes, grouped by technique and paper

Chromatin Immunoprecipitation, PMID 19340300 (1):
- CDKN2A (cyclin dependent kinase inhibitor 2A)

Transcription factor: LHX2 (LIM homeobox 2)
